NHP2 mutation
KEGG variant 55651v1, Homo sapiens
Type: Loss of function
Gene: NHP2  NHP2 ribonucleoprotein

Variations
- mutations; OmimVar: 606470

Networks
- Telomere length regulation (nt06510)

Diseases
- Dyskeratosis congenita (H00507)

References
- Vulliamy T et al. Mutations in the telomerase component NHP2 cause the premature ageing syndrome dyskeratosis congenita. Proc Natl Acad Sci U S A 105:8073-8 (2008) PMID:18523010
